Glycan: (GlcNAc)1 (Man)6
KEGG glycan G05929

Properties:
* Mass: 1194.1
* Composition: (GlcNAc)1 (Man)6

Cross-references:
* CCSD
* GlyTouCan: G99989TU
* JCGGDB: JCGG-STR012036
